2,3-trans-flavanols biosynthesis

Source: MetaCyc pathway diagram

Identifier: PWY-6029

Processes:
1. (2R,3S,4S)-leucopelargonidin + H+ + NADPH => (+)-afzelechin + H2O + NADP+
2. NADPH + H+ + (2R,3S,4S)-leucocyanidin => H2O + (+)-catechin + NADP+
   catalysed by: leucoanthocyanidin reductase
3. H+ + (2R,3S,4S)-leucodelphinidin + NADPH => (+)-gallocatechin + H2O + NADP+
